POP7 (processing of precursor 7, ribonuclease P/MRP subunit (S. cerevisiae))
Signalling relations curated in SPIKE. Organism: Homo sapiens.

Interacts with: RPP38 (IP) [PMID 16189514]; RPP25 (Y2H) [PMID 17145710]; SNRPN (Y2H) [PMID 17145710]; SMN1 (IP) [PMID 16189514]; ATG12 (Y2H) [PMID 17145710]